Equation: (S)-carnitine + NAD(+) = 3-dehydrocarnitine + NADH + H(+)
Participants:
- (S)-carnitine: CHEBI:11060; formula C7H15NO3, charge 0; SMILES C[N+](C)(C)C[C@@H](O)CC(=O)[O-]
- NAD(+) [NAD(1−)]: CHEBI:57540; formula C21H26N7O14P2, charge -1; SMILES NC(=O)c1ccc[n+]([C@@H]2O[C@H](COP(=O)([O-])OP(=O)([O-])OC[C@H]3O[C@@H](n4cnc5c(N)ncnc54)[C@H](O)[C@@H]3O)[C@@H](O)[C@H]2O)c1
- 3-dehydrocarnitine: CHEBI:57885; formula C7H13NO3, charge 0; SMILES C[N+](C)(C)CC(=O)CC(=O)[O-]
- NADH [NADH(2−)]: CHEBI:57945; formula C21H27N7O14P2, charge -2; SMILES NC(=O)C1=CN([C@@H]2O[C@H](COP(=O)([O-])OP(=O)([O-])OC[C@H]3O[C@@H](n4cnc5c(N)ncnc54)[C@H](O)[C@@H]3O)[C@@H](O)[C@H]2O)C=CC1
- H(+) [hydron]: CHEBI:15378; formula H, charge 1; SMILES [H+]
Reaction SMILES (left to right): C[N+](C)(C)C[C@@H](O)CC(=O)[O-].NC(=O)C1=CC=C[N+]([C@@H]2O[C@H](COP(=O)([O-])OP(=O)([O-])OC[C@H]3O[C@@H](N4C=NC5=C4N=CN=C5N)[C@H](O)[C@@H]3O)[C@@H](O)[C@H]2O)=C1>>C[N+](C)(C)CC(=O)CC(=O)[O-].NC(=O)C1=CN([C@@H]2O[C@H](COP(=O)([O-])OP(=O)([O-])OC[C@H]3O[C@@H](N4C=NC5=C4N=CN=C5N)[C@H](O)[C@@H]3O)[C@@H](O)[C@H]2O)C=CC1.[H+]
Status: approved, chemically balanced.
Specific form of: carnitine + NAD(+) = 3-dehydrocarnitine + NADH + H(+) (RHEA:19265)

Literature: PMID:9214773

Enzyme classification: EC 1.1.1.254, (S)-carnitine 3-dehydrogenase
Gene Ontology function: GO:0047041 (S)-carnitine 3-dehydrogenase activity
Cross-references: MetaCyc 1.1.1.254-RXN; KEGG R01921
Comment: Published in: "Method for producing carnitine, L- carnitinamide hydrolase and method for producing same." Nakayama, K., Honda, H., Ogawa, Y., Ozawa, T. and Ota, T. Patent DE3728321, 1988, Chem. Abstr., 109 (1988), 22873.
Rhea entry RHEA:11556.
